Kinetic measurements of one enzymatic reaction
Bacillus cereus: beta-lactamase (EC 3.5.2.6), P14488. Source: Kinetic analysis of extension of substrate specificity with Xanthomonas maltophilia, Aeromonas hydrophila, and Bacillus cereus metallo-beta-lactamases (PMID 7695305).
  - forward direction; rate law Michaelis-Menten; recombinant; pH 6.5, 30 °C; kcat/Km(Cephradine) 1.3e+04 M^-1 s^-1, Km(Cephradine) 0.00093 ± 2e-05 M, kcat 12.5 s^-1
Stenotrophomonas maltophilia: beta-lactamase (EC 3.5.2.6).
  - forward direction; rate law Michaelis-Menten; pH 6.5, 30 °C; kcat/Km(Cephradine) 2.5e+05 M^-1 s^-1, Km(Cephradine) 5e-05 ± 5e-06 M, kcat 12.5 s^-1
  - forward direction; rate law Michaelis-Menten; recombinant; pH 7, 25 °C; kcat 16 ± 1 s^-1, Km(Cephradine) 0.00026 ± 4e-05 M, concentration(Cephradine) 2.6e-05 to 0.0026 M, kcat/Km(Cephradine) 6.2e+04 M^-1 s^-1

Reaction: H2O + Cephradine <-> Substituted beta-amino acid (SABIO-RK)
MetaNetX Reaction: MNXR129517